MNXR175335: butyryl-coenzyme A synthetase

Reaction: diphosphate + ACYL-COA + AMP = ATP + Carboxylates + CoA
Not balanced or not checked.
EC numbers: 6.2.1.2 (medium-chain acyl-CoA ligase)

The same reaction in each source database:
- ModelSEED rxn19245 (butyryl-coenzyme A synthetase; BUTYRATE--COA-LIGASE-RXN.c; L-(+)-3-hydroxybutyryl CoA ligase; acyl-activating enzyme; butanoate:CoA ligase (AMP-forming); butyrate-CoA ligase; butyryl-CoA synthetase; fatty acid activating enzyme; fatty acid elongase; fatty acid thiokinase (medium chain); fatty acyl coenzyme A synthetase; medium chain acyl-CoA synthetase; short-chain acyl-CoA synthetase): ATP + CoA + Carboxylates = PPi + AMP + H+ + ACYL-COA
